Text mining of the figure suggests these Homo sapiens genes: SERPING1, KNG1, BDKRB1, FZD4, NMUR1, LPAR3, LGR6, MRGPRX3, MRGPRX4, GPR151, OXER1, GPRC6A, MRGPRX1, VN1R17P, GPR166P, GRM1, GRM2, GRM3, GRM4, GRM5, GRM6, GRM7, GRM8, CASR, GABBR1, GABBR2, GPR156, GPR158, GPR179, GPRC5A, GPRC5B, GPRC5C, GPRC5D, BDKRB2, F12

Caption: Activation cycle of the kallikrein-kinin enzymatic pathway. Autoactivation of the proenzyme form of factor XII to XIIa (step 1) initiates a proteolytic cascade that activates pKal (step 2), which in turn cleaves HWMK to release bradykinin (step 3) (in addition to the positive feedback activation of more FXII). Bradykinin subsequently binds and activates the bradykinin B2 receptor (step 4), thereby initiating an intracellular signaling cascade that ultimately results in swelling and pain in the affected tissues. Exoprotease activity on bradykinin generates des-Arg9bradykinin, which signals through the bradykinin B1 receptor (step 5). Individuals with HAE are deficient in C1-INH (step 6), the major inhibitor of active pKal and FXIIa, and subsequently exhibit unpredictable attacks of bradykinin-mediated pain and edema.
Paper: Inhibition of Plasma Kallikrein by a Highly Specific Active Site Blocking Antibody. Jon A. Kenniston, et al. J Biol Chem. 2014 Aug 22;289(34):23596-23608. PMC4156074, F1
Pathway figure: Activation cycle of the kallikrein-kinin enzymatic pathway
